Kmt2b (MGI:MGI:109565)
Organism: Mus musculus
Type: Gene Ontology causal activity model

Annotated activities:
- Kmt2b has histone H3K4 methyltransferase activity [sequence orthology: PMID 17500065]
- Kmt2b has histone H3K4 methyltransferase activity; input Tsga8; occurs in cellular_component; occurs in spermatogonium [direct assay: PMID 33766931]
- Kmt2b has histone H3K4 methyltransferase activity; causally upstream of or within DNA methylation-dependent constitutive heterochromatin formation (occurs in oocyte) [mutant phenotype: PMID 20808952]
Other statements:
- Kmt2b (located in nucleus) [sequence orthology: PMID 17500065]
- Kmt2b (part of histone methyltransferase complex) [sequence orthology: PMID 17500065]